Pathway figure: Sry-type HMG box 18 Contributes to the differentiation of Bone Marrow-derived Mesenchymal Stem Cells to Endothelial Cells
Paper: Sry-type HMG box 18 Contributes to the differentiation of Bone Marrow-derived Mesenchymal Stem Cells to Endothelial Cells. Ikhapoh Attairu Izuagie, et al. Differentiation. ;89(0):87-96. PMC4479266, F8
Automatic matches of the figure's words to Homo sapiens gene names (unchecked): EGR1, SOX18, VWF, MEF2C

Caption: Schematic diagram of the VEGF-165—VEGFR-2—Sox18 signaling pathway in differentiating ECs. Activation of the pathway leads to induction of EC-specific markers. Extracellular signal-regulated kinase 1/2 (ERK1/2), Early growth response protein 1 (EGR-1) and Myocyte enhancer factor 2C (MEF2C) are potential mediators of EC differentiation via the VEGF-165—VEGFR-2—Sox18 signaling pathway.
